Main molecular mechanism of actions deployed by the anticancer peptides presented in this review
Recent Advances in Small Peptides of Marine Origin in Cancer Therapy. Qi-Ting Zhang, et al. Mar Drugs. 2021 Feb;19(2):115. PMC7923226, F2

Main molecular mechanism of actions deployed by the anticancer peptides presented in this review. Blue represents the targets mentioned in the paper, and gray represents the proteins involved in the signaling pathway that are not present in this paper, the anticancer peptides mentioned in the article are highlighted in red.

Text mining of the figure suggests these Homo sapiens genes: CASP9, CASP3, BAX, FADD
